Complex: ACVR1B-ACVR2B-GDF11 complex
Species: Homo sapiens
Database: CORUM
Description: GDF11 interacts with ALK4 (ACVR1B) and ALK5 (TGFBR1) and with lower frequency also with ALK7 (ACVR1C) in the presence of ACVR2B receptors (PMID: 16845371).
Synonyms: ALK4-ACVR2B-GDF11 complex
Functions: transforming growth factor beta receptor signaling pathway; anterior/posterior axis specification; cytokine-mediated signaling pathway; activin receptor signaling pathway; regulation of embryonic development; regulation of SMAD protein signal transduction
Drugs: The activin receptor competitor luspatercept (ACE-536) binds preferentially to GDF11 and GDF8 (myostatin) before they can interact with the activin receptor and thus luspatercept inhibits the signal transduction cascade and promotes erythropoiesis (PMID: 24658078).
Cell line: human GDF11 and COS cells expressing mouse type I receptors; HepG2 cells were used for gene reporte
Purification: cross-linking study; protein complementation assay; pull down
Reference: PMID 16845371

Subunits (3):
- ACVR1B (activin A receptor type 1B): Activin receptor type-1B
- ACVR2B (activin A receptor type 2B): Activin receptor type-2B
- GDF11 (growth differentiation factor 11): Growth/differentiation factor 11
